Pathway figure: Embryonic transcriptome unravels mechanisms and pathways underlying embryonic development with respect to muscle growth, egg production, and plumage formation in native and broiler chickens
Paper: Embryonic transcriptome unravels mechanisms and pathways underlying embryonic development with respect to muscle growth, egg production, and plumage formation in native and broiler chickens. M. Kanakachari, et al. Front Genet. 2022;13:990849. PMC9616467, F8
Text mining of the figure suggests these Homo sapiens genes: EPS15, EPS8, EGFR, TAB2, GRB14, SOS2, NRAS, MAP2K2, ACACA, GDF5, FASN, NES, SMAD2, SMURF2, IGFBP2, IGFBP1, ACACB, MYOZ2, PPARD, MAP3K7, ROR2, MUSK, FOXO1, CCNB2, CCNB3, CCND3, CCNF, CAV2, CAV3, IGF1, IGF2, PDE3A, PDE4D, CKM, AKT1, AKT2, MTOR, TSC22D1, TSC22D2, RHOB, RHOA, RHOC, RHOF, RHOQ, EIF4EBP1, PRKAB2, PRKAG2, GCK, GPI, ALDOB, GAPDH, ENO1, LDHB
Text mining of the figure suggests these Mus musculus genes: Eps15, Eps8, Egfr, Tab2, Grb14, Sos2, Nras, Map2k2, Acaca, Gdf5, Fasn, Nes, Smad2, Smad3, Smurf2, Igfbp2, Igfbp1, Acacb, Myoz2, Ppard, Map3k7, Ror2, Musk, Foxo1, Ccnb2, Ccnb3, Ccnd3, Ccnf, Cav2, Cav3, Igf1, Igf2, Pde3a, Pde4d, Ckm, Akt1, Akt2, Pik3r2, Mtor, Tsc22d1, Tsc22d2, Rhob, Rhoa, Rhoc, Rhof, Rhoq, Eif4ebp1, Prkab2, Prkag2, Gck, Aldob, Gapdh, Eno1, Ldhb

Caption: Diagrammatic representation of DEGs analysis in the 7th-day embryo and 18th-day thigh muscle of Aseel as compared to respective controls of the control broiler. The red and green arrows represent the up and downregulated genes (p < 0.05), respectively. → the activation of the process, ┤inhibition of the process. 1. Canonical pathway of Smad activation. Myostatin binds to ActRIIB and induces its assembly with activin type I receptor, subsequent phosphorylation of Smad2/3 leads to its binding with Smad4 and translocation of the complex to the nucleus where it blocks the transcription of genes responsible for the myogenesis. Smad6 and Smad7 compete for the binding with activin type I receptor, and Smad7 can also prevent the formation of the Smad2/3 and Smad4 complex. 2. MAPK activation. The activation of MAPKs is mediated via myostatin using different pathways: TAK-1/MAPKK for p38 MAPK or Ras/Raf/MEK1 for ERK1/2. It leads to the blockade of genes responsible for myogenesis. 3. Inhibition of Akt signaling. Akt phosphorylation occurs in the response to insulin and IGF-1. In a normal case, active Akt induces an mTOR signal leading to protein synthesis while inhibiting FoxO by phosphorylation. In pathological conditions, dephosphorylated Akt does not inhibit FoxO. It leads to the accumulation of FoxO in the nucleus where it binds to the DNA and induces the transcription of E3 ubiquitin ligases MURF-1 and Atrogin-1. Smad3 and Smad4 possibly participate in FoxO signaling.
